SMPDL3A (Homo sapiens): relations recorded in Comparative Toxicogenomics Database
This database curates links between chemicals and genes. Its gene-to-gene pairs are inferred by rule, often only because both genes are linked to the same chemical, so the cited papers may not show a direct effect.

SMPDL3A has its expression controlled by NOG [PMID 27188386]; PIK3CA [PMID 20453058].
SMPDL3A has its state changed by ABCC1 [PMID 12018890, 23052202, 26598702]; AQP9 [PMID 15336539, 16968895, 19100828, 23563754, 25953102, 26598702]; CSF3 [PMID 22940758, 26598702]; SLC2A1 [PMID 17064664, 26598702].
SMPDL3A is affected by 17beta-estradiol [PMID 14664709, 21185374]; 2,3,7,8-tetrachlorodibenzodioxine [PMID 20106945, 21632981]; Arsenic [PMID 21291286]; Arsenic Trioxide [PMID 26598702]; CGP 52608 [PMID 28238834]; Lactic Acid [PMID 30851411]; N(alpha)-methyl-L-tryptophan [PMID 31054353]; Tungsten carbide [PMID 18078969]; aflatoxin B1 [PMID 20106945, 22100608, 27153756]; all-trans-retinoic acid [PMID 21934132]; benzo[a]pyrene [PMID 27901495, 32234424]; benzoates [PMID 29472718]; bis(2-ethylhexyl) phthalate [PMID 31163220]; bisphenol A [PMID 25181051, 29275510, 33296240, 34186270, 34585602]; cadmium atom [PMID 35301059]; cobalt atom [PMID 18078969]; cobalt dichloride [PMID 19376846]; cyclosporin A [PMID 20106945, 21632981, 25562108, 27989131]; cytarabine [PMID 21198554]; dicrotophos [PMID 28302478]; dorsomorphin [PMID 27188386]; menadione [PMID 20044591]; mercury dibromide [PMID 26272509, 27188386]; panobinostat [PMID 27188386]; paracetamol [PMID 22230336, 29067470].
SMPDL3A is affected by phenylmercury acetate [PMID 26272509, 27188386]; progesterone [PMID 18070364]; protein kinase inhibitor [PMID 28003376]; quercetin [PMID 21632981]; sunitinib [PMID 31533062]; trichostatin A [PMID 24935251, 26272509, 27188386]; tris(2-butoxyethyl) phosphate [PMID 29024780]; valproic acid [PMID 23179753, 24383497, 24935251, 25979313, 26272509, 27188386 and 1 more].
SMPDL3A is in a complex with RORA.